MNXR120729: reaction in the MetaNetX namespace

Reaction: a PhsA non-ribosomal peptide synthase (MNXM164490) + N-acetyldemethylphosphinothricin adenylate (MNXM164943) = N-acetyldemethylphosphinothricinyl-[PhsA non-ribosomal peptide synthase] (MNXM164944) + H(+) (MNXM1) + AMP (MNXM728294)
Mass and charge balanced.
EC numbers: 2.3.1

The same reaction in each source database:
- MetaCyc RXN-17189: N-acetyldemethylphosphinothricin adenylate + a PhsA non-ribosomal peptide synthase => N-acetyldemethylphosphinothricinyl-[PhsA non-ribosomal peptide synthase] + AMP + H+
